Organism: Trichlorobacter lovleyi (strain ATCC BAA-1151 / DSM 17278 / SZ) (Geobacter lovleyi)

Member: Cyclic pyranopterin monophosphate synthase, gene moaC (Glov_0928), UniProt B3E5I0, EC 4.6.1.17
  (8S)-3',8-cyclo-7,8-dihydroguanosine 5'-triphosphate = cyclic pyranopterin phosphate + diphosphate [RHEA:49580]
  Evidence for the pathway: by sequence model

Pathway: molybdopterin biosynthesis (cofactor biosynthesis) in Trichlorobacter lovleyi (strain ATCC BAA-1151 / DSM 17278 / SZ) (Geobacter lovleyi).
